Caption: Metabolic pathway map of the quantified metabolite concentrations, including those for glycolysis, the tricarboxylic acid cycle, the urea cycle, and glutamine metabolism, in the Fontan (F) group, the biventricular repair (B) group, and normal controls (N). Box-and-whisker plots of the plasma concentrations of metabolites involved in energy metabolism in the subject groups. The colored plots denote the F group (red), the B group (yellow), and the N group (green). Horizontal lines indicate the minimum, maximum, median, and first and third quartiles. All concentration units are µM. *P < 0.05. (For interpretation of the references to colour in this figure legend, the reader is referred to the web version of this article.)
Paper: Identification of metabolomic profile related to adult Fontan pathophysiology. Noriko Motoki, et al. Int J Cardiol Heart Vasc. 2021 Dec;37:100921. PMC8639334, F1
Pathway figure: Identification of metabolomic profile related to adult Fontan pathophysiology
